Modulatory effects of low-dose H2O2 on the functions of pDCs
Modulatory effects of low-dose hydrogen peroxide on the function of human plasmacytoid dendritic cells. Kitti Pazmandi, et al. Free Radic Biol Med. ;52(3):635-645. PMC4167018, Fig. 7

An overview of the modulatory effects of low-dose H2O2 on the functions of pDCs. (A) Exposure of resting pDCs to 0.01 µM H2O2 results in a slight increase in the expression of costimulatory molecules (CD80 and CD86); CD83, a specific maturation markeR.; and OX40-L, a selective regulator of Th2 cell development; however, it markedly decreases the expression of the antigen-presenting molecule HLA-DQ. Low-dose H2O2 does not trigger production of type I IFNs or modify the basal proinflammatory cytokine and chemokine release by pDCs. Furthermore, H2O2-exposed pDCs without TLR-mediated activation provide stronger signals for Th2 than for Th1 stimulation. (B) Human pDCs selectively express both TLR7 and TLR9 localized in the endoplasmic reticulum. TLR7 and TLR9 recognize RNA and DNA fragments of viruses and bacteria, respectively, and initiate a signal transduction pathway through a key adaptor molecule, MyD88. MyD88-mediated signals activate IRF7 and NF-κB, leading to secretion of type I IFNs, proinflammatory cytokines, and chemokines. Ligation of TLR receptors also leads to high expression levels of costimulatory molecules, as well as CD83 and HLA-DQ. In this activation state pDCs are able to induce a strong Th1 response upon interaction with naïve T cells. (C) In contrast, when pDCs are stimulated with TLR ligands in the presence of low-dose H2O2, decreased cytokine and chemokine release as well as lowered expression of cell-surface molecules can be detected, indicating that pDCs exposed to ROS in vivo may have an anti-inflammatory or a tolerogenic phenotype.

Automatic matches of the figure's words to Homo sapiens gene names (unchecked): PDC, CD80, CD83, CD86, TLR9, TLR7, MYD88, IRF7, TNF, CD40
